Organism: Homo sapiens
Source: CollecTRI2
Regulator class: DNA-binding transcription factor
Content: signed links from curated resources and from text mining of abstracts (ExTRI2); counts in brackets are statements of an increase or a decrease

Activated targets (1):
- CCNA1 (cyclin A1): ExTRI2; PMID 17098235

Targets with no sign in the literature, given a positive sign by the database's default rules (1):
- GBA1 (glucosylceramidase beta 1): ExTRI2; PMID 34458595

Regulator: DMRTC2 (DMRT like family C2)
